# CBS (cystathionine beta-synthase)

Organism: Homo sapiens
Source: PhosphoSitePlus regulatory sites

Modified sites with a known effect (1):
- S227 phosphorylation: LDQYRNAsNPLAHYD | domain PALP | function: enzymatic activity, induced | PMID 26368121

Protein type: Amino Acid Metabolism - cysteine and methionine; Amino Acid Metabolism - glycine, serine and threonine; EC 4.2.1.22; Lyase; Other Amino Acids Metabolism - selenoamino acid
UniProt: P35520
